MNXR109120: 5,6beta-epoxy-5beta-cholestan-3beta-ol hydrolase

Reaction: 5alpha-cholestane-3beta,5,6beta-triol = 5,6beta-epoxy-5beta-cholestan-3beta-ol + H2O
Mass and charge balanced.
EC numbers: 3.3.2.11 (cholesterol-5,6-oxide hydrolase)

The same reaction in each source database:
- KEGG R04792 (5,6beta-epoxy-5beta-cholestan-3beta-ol hydrolase): Cholesterol-5beta,6beta-epoxide + H2O <=> 3beta,5alpha,6beta-Cholestanetriol
- MetaCyc RXN-8651: 5,6-beta-epoxy-5-beta-cholestan-3-beta-ol + H2O => cholestane-3-beta-5-alpha,6-beta-triol
- Rhea 15113: 5,6beta-epoxy-5beta-cholestan-3beta-ol + H2O = 5alpha-cholestane-3beta,5,6beta-triol
- ModelSEED rxn03278 (5,6beta-epoxy-5beta-cholestan-3beta-ol hydrolase; 5,6alpha-epoxy-5alpha-cholestan-3beta-ol hydrolase; ChEH; R04792; cholesterol-5,6-oxide hydrolase; cholesterol-epoxide hydrolase): H2O + Cholesterol-5beta,6beta-epoxide = 3beta,5alpha,6beta-Cholestanetriol
